Organism: Homo sapiens

Regulation collected from pathway and interaction resources:
SOX2 (Transcription factor SOX-2) induces transcription of [this gene product] [TransmiR; PMID 25156079]

Target: hsa-miR-1251-3p
Identifier: MIMAT0026741